Pathway figure: Metabolic pathway of ethanol biosynthesis in C
Paper: Ethanol Metabolism Dynamics in Clostridium ljungdahlii Grown on Carbon Monoxide. Zi-Yong Liu, et al. Appl Environ Microbiol. 2020 Jul;86(14):e00730-20. PMC7357473, F1

Caption: Metabolic pathway of ethanol biosynthesis in C. ljungdahlii. Abbreviations used: Pta, pta, phosphotransacetylase; Ack, ack, acetate kinase; AdhE, adhE, aldehyde/alcohol dehydrogenase; AOR, aor, acetaldehyde:ferredoxin oxidoreductase; PFOR, pfor, pyruvate:ferredoxin oxidoreductase; LdhA, ldhA, lactate dehydrogenase; ALDC, aldc, acetolactate decarboxylase; 23BDH, bdh, 2,3-butanediol dehydrogenase; Fdred, reduced ferredoxin; Fdox, oxidized ferredoxin; Nfn, electron-bifurcating and ferredoxin-dependent transhydrognenase; Rnf complex, membrane-associated and energy-conserving reduced ferredoxin:NAD+ oxidoreductase. The Rnf-ATPase system is a system of two enzyme complexes in which the Rnf complex generates a proton gradient across the membrane by the oxidation of Fdred with NAD+. The second enzyme complex, the ATPase complex, consumes the proton gradient and phosphorylates ADP to ATP in the cytoplasm. AdhE pathway, ethanol formation by AdhE catalysis; AOR pathway, AOR participates in acetate and ethanol formation.
